allylsulfenate (cpd25621) in ModelSEED biochemistry

formula C3H6OS, charge 0, mass 90.0; SMILES C=CCSO; InChIKey WLHNIAVMSNXYHO-UHFFFAOYSA-N

Synonyms: 2-propenesulfenic acid; allylsulfenic acid; prop-2-ene-1-SO--thioperoxol

MetaCyc CPD-9273; ChEBI 138314

Formed in:
- Alliin <=> Dehydroalanine + allylsulfenate (rxn25219, EC 4.4.1.4)
Consumed in:
- 2 allylsulfenate => H2O + Allicin (rxn25220)
- allylsulfenate + prop-2-enethial => Allicin (rxn25221)